MNXR171958: reaction in the MetaNetX namespace

Reaction: 2-[12-hydroperoxy-(5Z,8Z,10E,14Z)-eicosatetraenoyl]-glycerol = 2-(5Z,8Z,11Z,14Z-eicosatetraenoyl)-glycerol + O2
Mass and charge balanced.
Compounds:
- 2-[12-hydroperoxy-(5Z,8Z,10E,14Z)-eicosatetraenoyl]-glycerol (MNXM1094899; chebi:146254), C23H38O6, charge 0, SMILES CCCCC/C=C\CC(/C=C/C=C\C/C=C\CCCC(=O)OC(CO)CO)OO
- 2-(5Z,8Z,11Z,14Z-eicosatetraenoyl)-glycerol (MNXM1167; chebi:52392), C23H38O4, charge 0, SMILES CCCCC/C=C\C/C=C\C/C=C\C/C=C\CCCC(=O)OC(CO)CO
- O2 (MNXM735438; chebi:15379), O2, charge 0, SMILES O=O

The same reaction in each source database:
- Rhea 63224: 2-(5Z,8Z,11Z,14Z-eicosatetraenoyl)-glycerol + O2 = 2-[12-hydroperoxy-(5Z,8Z,10E,14Z)-eicosatetraenoyl]-glycerol
